Digestive tract development enabled by flna Drer
GO-CAM causal activity model. Organism: Danio rerio.

Activities:
1. activity of flna [PMID 35981053]
   is causally upstream of or within digestive tract development [PMID 35981053]
2. activity of flna [PMID 35981053]
   is causally upstream of or within intestinal motility [PMID 35981053]
3. activity of flna [PMID 35981053]
   is causally upstream of or within peristalsis [PMID 35981053]

Gene products: flna